mutacin K8 biosynthetic gene cluster from Streptococcus mutans (MIBiG BGC0000534)

Organism: Streptococcus mutans (NCBI taxon 1309)
Biosynthetic class: ribosomal, RiPP (RiPP type Lanthipeptide)
Locus: EF060238.1
Annotation: completeness unknown, quality questionable.

Compounds
- mutacin K8

Genes, in cluster order
- mukA1 (ABK59354.1; 52 aa, + strand): MukA1. predicted role: biosynthetic, additional; domains L_biotic_A, leader_d
- mukA2 (ABK59355.1; 50 aa, + strand): MukA2. predicted role: biosynthetic, additional; domains L_biotic_A, leader_d
- mukA3 (ABK59356.1; 51 aa, + strand): MukA3. predicted role: biosynthetic, additional; domains L_biotic_A, leader_d
- mukA_ (ABK59357.1; 53 aa, + strand): MukA'. predicted role: biosynthetic, additional; domains L_biotic_A, mature_d, lacticin_mat
- mukM (ABK59358.1; 928 aa, + strand): MukM. predicted role: biosynthetic; domains DUF4135, LANC_like
- mukT (ABK59359.1; 690 aa, + strand): MukT. predicted role: transport; domains Peptidase_C39
- mukF (ABK59360.1; 40 aa, + strand): MukF

References: PMID 17464078